Pathway: prephenate biosynthesis
Organism: Aspergillus nidulans (strain FGSC A4 / ATCC 38163 / CBS 112.46 / NRRL 194 / M139) (Emericella nidulans)

Class: Metabolic intermediate biosynthesis

Sub-pathway: prephenate from chorismate
Step 1 of 1: Chorismate mutase, gene aroC, UniProt G5EB37, EC 5.4.99.5
  chorismate => prephenate [RHEA:13897] PMID:10428795
  Regulation: Each dimer has two allosteric binding sites that can bind the regulatory effectors tryptophan or tyrosine (PubMed:10428795). Can bind either one tryptophan or one tyrosine, two tryptophan or two tyrosine or one tryptophan and one tyrosine, which differentially affect the catalytic activity (By similarity). Activated by tryptophan and subject to feedback inhibition by tyrosine (PubMed:10428795). In the presence of both tryptophan and tyrosine, the enzyme is in the activated state (By similarity).
  Location: Cytoplasm
  Evidence for the pathway: curator inference (PMID:10428795)
